A KEGG ortholog group

Reactions catalysed:
* (S)-beta-Tyrosyl-[pcp] <=> 3-(4-Hydroxyphenyl)-3-oxopropanoyl-[pcp] (R11369)

Pathways:
* Biosynthesis of enediyne antibiotics (map01059)
* Metabolic pathways (map01100)
* Biosynthesis of secondary metabolites (map01110)

Modules:
* Maduropeptin beta-hydroxy acid moiety biosynthesis, tyrosine => 3-(4-hydroxyphenyl)-3-oxopropanoyl-PCP (M00828)

The ortholog described above: PLP-dependent transaminase
KEGG ortholog K21188
Symbol: mdpC7

Cross-references:
* COG: COG0161

References:
* Van Lanen SG et al. Characterization of the maduropeptin biosynthetic gene cluster from Actinomadura madurae ATCC 39144 supporting a unifying paradigm for enediyne biosynthesis. J Am Chem Soc 129:13082-94 (2007) PMID:17918933
